MNXR160081: O-antigen group O:63 polymerase yielding a short O antigen length (15 repeat units)

Reaction: Periplasmic O antigen group O:63 polysaccharide with a short chain length (15 repeat units) + 4 undecaprenyl diphosphate = 5 Cytoplasmic O antigen group O:63 repeat unit on undecaprenyl diphosphate carrier
Not balanced or not checked.
Compounds:
- Periplasmic O antigen group O:63 polysaccharide with a short chain length (15 repeat units) (MNXM1092393; biggM:OA63_ST)
- undecaprenyl diphosphate (MNXM1364680; chebi:53042), C55H92O7P2, charge 0, SMILES CC(C)=CCCC(C)=CCCC(C)=CCCC(C)=CCCC(C)=CCCC(C)=CCCC(C)=CCCC(C)=CCCC(C)=CCCC(C)=CCCC(C)=CCOP(=O)(O)OP(=O)(O)O
- Cytoplasmic O antigen group O:63 repeat unit on undecaprenyl diphosphate carrier (MNXM1094361; biggM:udcdpgalnac_a1_3_galnac_a1_4_glc_b1_4_gal_a1_4_fuc3nac)

The same reaction in each source database:
- BiGG OA63PST (O-antigen group O:63 polymerase yielding a short O antigen length (15 repeat units)): 4 Undecaprenyl diphosphate + Periplasmic O antigen group O:63 polysaccharide with a short chain length (15 repeat units) = 5 Cytoplasmic O antigen group O:63 repeat unit on undecaprenyl diphosphate carrier
